MNXR119641: cAATRP synthetase

Reaction: diphosphate + cyclo-acetoacetyl-L-tryptophan + 2 H(+) + AMP + a soluble [acyl-carrier protein] = ATP + O-(S-3-oxobutanoylpantetheine-4'-phosphoryl)-L-serine residue + L-tryptophan
Mass and charge balanced.
EC numbers: 6.3.2

The same reaction in each source database:
- MetaCyc RXN-15811 (cAATRP synthetase): an acetoacetyl-[acp] + L-tryptophan + ATP => cyclo-acetoacetyl-L-tryptophan + AMP + diphosphate + a soluble [acyl-carrier protein] + 2 H+
